9 reactions in ModelSEED biochemistry, ordered through shared intermediates.

1. rxn01501 | (R)-Mevalonate:NADP+ oxidoreductase (CoA acylating) | 2 NADP + CoA + Mevalonic acid <=> 2 NADPH + 2 H+ + HMG-CoA | EC 1.1.1.34; dG'0 3.8 +/- 0.6 kcal/mol (eQuilibrator)
2. rxn43338 | unnamed reaction | CoA => 2 Acetyl-CoA
3. rxn00178 | Acetyl-CoA:acetyl-CoA C-acetyltransferase | 2 Acetyl-CoA <=> CoA + Acetoacetyl-CoA | EC 2.3.1.9; dG'0 5.7 +/- 0.6 kcal/mol (openTECR)
4. rxn01454 | acetyl-CoA:acetoacetyl-CoA C-acetyltransferase (thioester-hydrolysing, carboxymethyl-forming) | H2O + Acetyl-CoA + Acetoacetyl-CoA => CoA + H+ + HMG-CoA | EC 2.3.3.10, 4.1.3.5; dG'0 -6.2 +/- 0.6 kcal/mol (eQuilibrator)
5. rxn43975 | unnamed reaction | ATP + Mevalonic acid <=> ADP + H+ + (R)-mevalonate 3-phosphate | EC 2.7.1.185
6. rxn42732 | (R)-mevalonate 3-phosphate 5-hosphotransferase | ATP + (R)-mevalonate 3-phosphate <=> ADP + 3,5-diphosphomevalonate | EC 2.7.1.186
7. rxn41263 | unnamed reaction | 3,5-diphosphomevalonate => Phosphate + CO2 + Isopentenyl phosphate | EC 4.1.1.110
8. rxn20839 | isopentenyl phosphate kinase | ATP + Isopentenyl phosphate <=> ADP + Isopentenyldiphosphate | EC 2.7.4.-, 2.7.4.26; dG'0 -0.4 +/- 1.5 kcal/mol (dGPredictor)
9. rxn00830 | Isopentenyl-diphosphate delta3-delta2-isomerase | Isopentenyldiphosphate <=> DMAPP | EC 5.3.3.2; dG'0 -1.2 +/- 0.0 kcal/mol (openTECR)

The MetaCyc pathway above is mevalonate pathway III (archaea).
Classes: Mevalonate Pathways; Isopentenyl Diphosphate Biosynthesis; Hemiterpene Biosynthesis; Terpenoid Biosynthesis; Secondary Metabolite Biosynthesis